Reaction: CoA + (13Z)-octadecenoic acid = (13Z)-octadecenoyl-CoA(4-) + H2O
Mass and charge balanced.

The same reaction in each source database:
- BiGG: Coenzyme A + H+ + 13Z-Octadecenoic Acid = H2O H2O + 13Z-Octadecenoyl Coenzyme A
- VMH: Water + 13Z-Octadecenoyl Coenzyme A => h + Coenzyme A + (Z)-13-Octadecenoic acid

Names: Palmitoyl Coenzyme A Hydrolase

Source identifiers: BiGG HMR_0256, VMH HMR_0256
MetaNetX MNXR158280
